Regulon: PdxR2 regulon
Species: Nakamurella multipartita DSM 44233
Database: RegPrecise 3
Biological process: Pyridoxine biosynthesis
Effector: Pyridoxal-5-phosphate
Regulator family: GntR/MocR
Regulator locus tag: Namu_0648
Regulog: PdxR2 - Frankineae/Propionibacterineae/Pseudonocardiaceae
Regulator type: Transcription factor
Size: 1 genes in 1 operons
Method: comparative genomics reconstruction; positions are relative to the first gene's start codon

Regulated operons:
Operon pdxO
  Site: AGTGGCCTTT-(14)-AGTGGCCCTC-(3)-GGATGCCACT at -59 (score 13.7)
  pdxO (Namu_0647): Pyridoxamine 5'-phosphate oxidase-related, FMN-binding
